TBXT: pathway-derived functional interactions
Reactome functional interaction network. Organism: Homo sapiens.

TBXT is acted on by [catalysis, same complex, same reaction, shared input] CTNNB1.
TBXT is acted on by [catalysis, same complex, shared input] SMAD4, TCF7L2.
TBXT is acted on by [catalysis, same reaction] CREBBP, EP300, LEF1.
TBXT is acted on by [catalysis, shared input] TCF7L1.
TBXT is acted on by [catalysis] ARID1A, BCL9, EP400, HELLS, HLTF, PYGO1, PYGO2, SMAD1, SMARCA1, SMARCA2, SMARCA4, SMARCA5, SMARCAL1, SMARCB1, SMARCC1, SMARCC2, SMARCD1, SMARCD2, SMARCD3, SMARCE1, SRCAP.
TBXT is functionally linked, without direction, to [same complex, same reaction, shared input] FOXA2, MIXL1, TEAD2, YAP1.
TBXT is functionally linked, without direction, to [same complex, shared input] EOMES, FOXH1, GATA4, GATA6, KAT2A, SMAD2, SMAD3, TEAD4, WDR5.
TBXT is functionally linked, without direction, to [same reaction] FGFR1, FOXA1, KAT2B, MAML1, MAML2, MAML3, MSGN1, NOTCH1, RBPJ, SNW1, TBX6, TCF7, WNT3A.